Organism: Methylacidiphilum fumariolicum (strain SolV)

Member: Lanthanide-dependent methanol dehydrogenase, gene xoxF, UniProt I0JWN7, EC 1.1.2.10
  2 Fe(III)-[cytochrome cL] + methanol => 2 Fe(II)-[cytochrome cL] + formaldehyde + 2 H(+) [RHEA:51008] PMID:24034209, PMID:29524328
  4 Fe(III)-[cytochrome cL] + methanol + H2O => 4 Fe(II)-[cytochrome cL] + formate + 5 H(+) [RHEA:56272] PMID:24034209
  2 Fe(III)-[cytochrome cL] + a primary alcohol => 2 Fe(II)-[cytochrome cL] + an aldehyde + 2 H(+) [RHEA:51004] PMID:24034209, PMID:29524328
  Cofactors: Ce(3+), La(3+), Nd(3+), Pr(3+), Eu(3+), pyrroloquinoline quinone
  Location: Periplasm
  Function: Catalyzes the oxidation of methanol to formaldehyde or formate in the presence of lanthanides (Ln). Is a key enzyme in methane/methanol metabolism, allowing M.fumariolicum to grow on methane as the sole carbon and energy source. Can also act on other primary alcohols in vitro, such as ethanol, 1-propanol, 1-butanol, and 1-hexanol, but is not able to oxidize secondary alcohols and acetaldehyde (PubMed:24034209). Uses a specific cytochrome cL, encoded by the adjacent gene in the locus, as electron acceptor (By similarity).
  Evidence for the pathway: curator inference (PMID:24034209)

Pathway: methanol degradation (one-carbon metabolism) in Methylacidiphilum fumariolicum (strain SolV).
